Mitochindrial Hydroxide (cpd30000) in ModelSEED biochemistry

Synonyms: Hydroxide

Consumed in:
- H2O + NH3 + 3 Oxidizedferredoxin + Mitochindrial Hydroxide <=> Nitrite + 3 Reducedferredoxin (rxn34010, EC 1.7.7.2)
- Pyruvate [inside] + Mitochindrial Hydroxide [outside] <=> H2O [inside] + Pyruvate [outside] (rxn34094)
- Phosphate [inside] + Mitochindrial Hydroxide [outside] <=> H2O [inside] + Phosphate [outside] (rxn34099)
- L-Glutamate [inside] + Mitochindrial Hydroxide [outside] <=> L-Glutamate [outside] (rxn34102)